# C1c-C6a:C1c+C2y+*-*+*+O6a:O1a-O6a
KEGG reaction class RC03334 (atom-type changes at the reaction centre, the different atoms and the matched atoms)

## Substrate-product pairs
Formate / 7,8-Dihydroneopterin

## Reactions
7,8-Dihydroneopterin + Oxygen <=> 7,8-Dihydroxanthopterin + Formate + Glycolaldehyde (R11037)

## Orthologs
7,8-dihydroneopterin aldolase/epimerase/oxygenase [EC:4.1.2.25 5.1.99.8 1.13.11.81] (K01633)
